myxalamid-type polyketide synthase MxaE
KEGG ortholog K20788
Symbol: mxaE

Pathways:
  Type I polyketide structures (map01052)
